Participants:
- 11-cis-retinol: CHEBI:16302; formula C20H30O, charge 0; SMILES CC1=C(/C=C/C(C)=C/C=C\C(C)=C\CO)C(C)(C)CCC1
- 9-cis-retinol: CHEBI:78272; formula C20H30O, charge 0; SMILES CC1=C(/C=C/C(C)=C\C=C\C(C)=C\CO)C(C)(C)CCC1
Reaction SMILES (left to right): CC1=C(/C=C/C(C)=C/C=C\C(C)=C\CO)C(C)(C)CCC1>>CC1=C(/C=C/C(C)=C\C=C\C(C)=C\CO)C(C)(C)CCC1
Status: approved, chemically balanced.

Enzymes curated in Swiss-Prot (8 proteins, 8 organisms):
- Gallus gallus (Chicken): DEGS1, Sphingolipid delta(4)-desaturase DES1 (Q5F3C1; physiological direction left-to-right; experimental; PMID:23143414)
- Alexandromys fortis (Reed vole) (Microtus fortis): DEGS1, Sphingolipid delta(4)-desaturase DES1 (Q6UQ04; physiological direction left-to-right; by similarity)
- Bos taurus (Bovine): DEGS1, Sphingolipid delta(4)-desaturase DES1 (Q3ZBY7; physiological direction left-to-right; by similarity)
- Homo sapiens (Human): DEGS1, Sphingolipid delta(4)-desaturase DES1 (O15121; physiological direction left-to-right; by similarity)
- Mus musculus (Mouse): Degs1, Sphingolipid delta(4)-desaturase DES1 (O09005; physiological direction left-to-right; by similarity)
- Pongo abelii (Sumatran orangutan) (Pongo pygmaeus abelii): DEGS1, Sphingolipid delta(4)-desaturase DES1 (Q5RE51; physiological direction left-to-right; by similarity)
- Rattus norvegicus (Rat): Degs1, Sphingolipid delta(4)-desaturase DES1 (Q5XIF5; physiological direction left-to-right; by similarity)
- Xenopus tropicalis (Western clawed frog) (Silurana tropicalis): degs1, Sphingolipid delta(4)-desaturase DES1 (Q68FB8; physiological direction left-to-right; by similarity)

Literature: PMID:23143414

These participants make up RHEA:55360: 11-cis-retinol = 9-cis-retinol
